Secoisolariciresinol dehydrogenase (gene (KEGG) SECOISOLARICIRESINOL DEHYDROGENASE (EC:1.1.1.331), UniProt Q94KL8, HMDBP13709)

Organism: Podophyllum peltatum
EC: 1.1.1.331
Specific function: Oxidoreductase involved in lignan biosynthesis. Catalyzes the stereospecific conversion of (-)-secoisolariciresinol to (-)-matairesinol via a lactol intermediate.

Associated metabolites
Lignan

Gene Ontology
Biological process: protein homotetramerization; lignan biosynthetic process
Molecular function: nucleotide binding; (-)-secoisolariciresinol dehydrogenase activity

References
PMID 11278426, PMID 16493463, PMID 15653677